Reaction: [(1->6)-alpha-D-glucosyl](n) + sucrose = (1->3)-alpha-D-glucosyl-[(1->6)-alpha-D-glucosyl](n) + D-fructose
Not balanced or not checked.

The same reaction in each source database:
- Rhea: [(1->6)-alpha-D-glucosyl](n) + sucrose = (1->3)-alpha-D-glucosyl-[(1->6)-alpha-D-glucosyl](n) + D-fructose

Names: sucrose--1,6-alpha-glucan 3(6)-alpha-glucosyltransferase
EC numbers: 2.4.1.125 (sucrose--1,6-alpha-glucan 3(6)-alpha-glucosyltransferase)
Source identifiers: Rhea 57036
MetaNetX MNXR170839
